Pathway figure: Double-strand break can be repaired by cNHEJ with minimal end processing
Paper: DNA polymerase θ (POLQ), double-strand break repair, and cancer. Richard D. Wood, et al. DNA Repair (Amst). ;44:22-32. PMC5114520, Figure 1
Candidate Homo sapiens genes, from OCR of the figure and alias matching: MRE11, RAD50, LIG4, XRCC4, POLQ, PARP1, LIG1, LIG3, RAD51, BRCA1, BRCA2

Caption: A double-strand break can be repaired by cNHEJ with minimal end processing. If the break ends are resected to produce 3’ single-stranded tails, an altEJ pathway can be invoked (involving pol θ). Alternatively, homologous recombination (HR) can take place, depending on availability of a copy of the damaged gene.
